Glyoxylate cycle in Kluyveromyces lactis (strain ATCC 8585 / CBS 2359 / DSM 70799 / NBRC 1267 / NRRL Y-1140 / WM37) (Yeast) (Candida sphaerica)

Class: Carbohydrate metabolism

Sub-pathway: (S)-malate from isocitrate
Step 1 of 2: Isocitrate lyase, gene ICL1 (KLLA0C08107g), UniProt Q8NJ72, EC 4.1.3.1, 4.1.3.30
  D-threo-isocitrate = glyoxylate + succinate [RHEA:13245]
  (2S,3R)-3-hydroxybutane-1,2,3-tricarboxylate = pyruvate + succinate [RHEA:16809]
  Cofactors: Mg(2+)
  Location: Glyoxysome
